# SHLD2
Organism: Homo sapiens
Identifier: Q86V20
Protein name: Shieldin complex subunit 2

Regulation collected from pathway and interaction resources:
- ATM (Serine-protein kinase ATM) acts on SHLD2 [SPIKE; PMID 17525332]
- AR (Androgen receptor) regulates transcription of SHLD2 [HTRIdb; PMID 20610535]
- FOXP3 (Forkhead box protein P3) regulates transcription of SHLD2 [HTRIdb; PMID 20554955]

Intercellular roles and location: intracellular, transmembrane